PEX5: innate immunity interactions
Curated in InnateDB. Organism: Homo sapiens.

SSTR5 interacts with PEX5 (physical association). two hybrid, PMID 16012170
SSTR5 physically interacts with PEX5 (physical interaction). pull down, PMID 16012170